MNXR111542: R07959

Reaction: NADH + H(+) + O2 + 1,7-dimethylxanthine = 1-methyl-7H-xanthine + formaldehyde + NAD(+) + H2O
Mass and charge balanced.
Compounds:
- NADH (MNXM10; chebi:57945), C21H27N7O14P2, charge -2, SMILES NC(=O)C1=CN([C@@H]2O[C@H](COP(=O)([O-])OP(=O)([O-])OC[C@H]3O[C@@H](N4C=NC5=C4N=CN=C5N)[C@H](O)[C@@H]3O)[C@@H](O)[C@H]2O)C=CC1
- H(+) (MNXM1; mnx:PROTON), H, charge 1, SMILES [H+]
- O2 (MNXM735438; chebi:15379), O2, charge 0, SMILES O=O
- 1,7-dimethylxanthine (MNXM758; chebi:25858), C7H8N4O2, charge 0, SMILES CN1C=NC2=C1C(=O)N(C)C(=O)N2
- 1-methyl-7H-xanthine (MNXM1106901; chebi:68444), C6H6N4O2, charge 0, SMILES CN1C(=O)NC2=C(NC=N2)C1=O
- formaldehyde (MNXM1364673; chebi:16842), CH2O, charge 0, SMILES [H]C([H])=O
- NAD(+) (MNXM8; chebi:57540), C21H26N7O14P2, charge -1, SMILES NC(=O)C1=CC=C[N+]([C@@H]2O[C@H](COP(=O)([O-])OP(=O)([O-])OC[C@H]3O[C@@H](N4C=NC5=C4N=CN=C5N)[C@H](O)[C@@H]3O)[C@@H](O)[C@H]2O)=C1
- H2O (WATER; mnx:WATER), H2O, charge 0, SMILES [H]O[H]
EC numbers: 1.13.12.-

The same reaction in each source database:
- KEGG R07959: 1,7-Dimethylxanthine + NADH + H+ + Oxygen <=> 1-Methylxanthine + NAD+ + Formaldehyde + H2O
- ModelSEED rxn07749 (R07959): NADH + O2 + H+ + Paraxanthine = H2O + NAD + Formaldehyde + 1-Methylxanthine
- VMH DMXNTHNR: O2 + h + Nicotinamide adenine dinucleotide - reduced + Paraxanthine => Water + Nicotinamide adenine dinucleotide + 1-Methylxanthine + formaldehyde
